iECNA114_1301: Tyrosine, Tryptophan, and Phenylalanine Metabolism
Organism: Escherichia coli NA114
23 reactions and 24 genes.
The model file names no subsystems; reactions are grouped by the subsystem or pathway that their identifiers have in BiGG, VMH, KEGG or MetaCyc, so a group may be only a fragment of its pathway.

- D-Erythrose 4-phosphate + H2O + Phosphoenolpyruvate => 2-Dehydro-3-deoxy-D-arabino-heptonate 7-phosphate + Phosphate in the cytosol. 3-deoxy-D-arabino-heptulosonate 7-phosphate synthetase (EC 2.5.1.54), encoded by aroF [ECNA114_2669] or aroG [ECNA114_0684] or aroH [ECNA114_1752].
- 2-Dehydro-3-deoxy-D-arabino-heptonate 7-phosphate => 3-Dehydroquinate + Phosphate in the cytosol. 3-dehydroquinate synthase (EC 4.2.3.4), encoded by aroB [ECNA114_3486].
- 3-Dehydroquinate => 3-Dehydroshikimate + H2O in the cytosol. 3-dehydroquinate dehydratase, irreversible (EC 4.2.1.10), encoded by aroD [ECNA114_1740].
- 3-Dehydroshikimate + H+ + Nicotinamide adenine dinucleotide phosphate - reduced <=> Nicotinamide adenine dinucleotide phosphate + Shikimate in the cytosol. Shikimate dehydrogenase (EC 1.1.1.25, 1.1.1.282), encoded by ydiB [ECNA114_1739] or aroE [ECNA114_3356].
- ATP + Shikimate => ADP + H+ + Shikimate 5-phosphate in the cytosol. Shikimate kinase (EC 2.7.1.71), encoded by aroK [ECNA114_3487] or aroL [ECNA114_0364].
- Phosphoenolpyruvate + Shikimate 5-phosphate <=> 5-O-(1-Carboxyvinyl)-3-phosphoshikimate + Phosphate in the cytosol. 3-phosphoshikimate 1-carboxyvinyltransferase (EC 2.5.1.19), encoded by aroA [ECNA114_0940].
- 5-O-(1-Carboxyvinyl)-3-phosphoshikimate => Chorismate + Phosphate in the cytosol. Chorismate synthase (EC 4.2.3.5), encoded by aroC [ECNA114_2420].
- Chorismate + L-Glutamine => Anthranilate + L-Glutamate + H+ + Pyruvate in the cytosol. Anthranilate synthase (EC 4.1.3.27), encoded by ECNA114_1451 and trpE [ECNA114_1452].
- Acetyl-CoA + Anthranilate => N-Acetylanthranilate + Coenzyme A in the cytosol. Acetyl-CoA:anthranilate acetyltransferase, encoded by nhoA [ECNA114_3639].
- Anthranilate + 5-Phospho-alpha-D-ribose 1-diphosphate => Diphosphate + N-(5-Phospho-D-ribosyl)anthranilate in the cytosol. Anthranilate phosphoribosyltransferase (EC 2.4.2.18), encoded by ECNA114_1451.
- N-(5-Phospho-D-ribosyl)anthranilate => 1-(2-Carboxyphenylamino)-1-deoxy-D-ribulose 5-phosphate in the cytosol. Phosphoribosylanthranilate isomerase (irreversible) (EC 5.3.1.24), encoded by trpC [ECNA114_1450].
- 1-(2-Carboxyphenylamino)-1-deoxy-D-ribulose 5-phosphate + H+ => C'-(3-Indolyl)-glycerol 3-phosphate + CO2 + H2O in the cytosol. Indole-3-glycerol-phosphate synthase (EC 4.1.1.48), encoded by trpC [ECNA114_1450].
- C'-(3-Indolyl)-glycerol 3-phosphate => Glyceraldehyde 3-phosphate + Indole in the cytosol. Tryptophan synthase (indoleglycerol phosphate) (EC 4.1.2.8, 4.2.1.20), encoded by trpA [ECNA114_1448] and trpB [ECNA114_1449].
- Indole + L-Serine => H2O + L-Tryptophan in the cytosol. Tryptophan synthase (indole) (EC 4.2.1.122, 4.2.1.20), encoded by trpA [ECNA114_1448] and trpB [ECNA114_1449].
- H2O + L-Tryptophan <=> Indole + Ammonium + Pyruvate in the cytosol. Tryptophanase (L-tryptophan) (EC 4.1.99.1), encoded by tnaA [ECNA114_3857].
- C'-(3-Indolyl)-glycerol 3-phosphate + L-Serine => Glyceraldehyde 3-phosphate + H2O + L-Tryptophan in the cytosol. Tryptophan synthase (indoleglycerol phosphate) (EC 4.2.1.20), encoded by trpA [ECNA114_1448] and trpB [ECNA114_1449].
- 2-Oxoglutarate + L-Phenylalanine <=> L-Glutamate + Phenylpyruvate in the cytosol. Phenylalanine transaminase (EC 2.6.1.57, 2.6.1.5, 2.6.1.9, 2.6.1.1), encoded by ECNA114_4216 or aspC [ECNA114_1014] or ilvE [ECNA114_3910].
- 2-Oxoglutarate + L-Tyrosine <=> 3-(4-Hydroxyphenyl)pyruvate + L-Glutamate in the cytosol. Tyrosine transaminase (EC 2.6.1.57, 2.6.1.5, 2.6.1.9, 2.6.1.1), encoded by ECNA114_4216 or aspC [ECNA114_1014].
- Chorismate => Prephenate in the cytosol. Chorismate mutase (EC 5.4.99.5), encoded by pheA [ECNA114_2667] or tyrA [ECNA114_2668].
- Nicotinamide adenine dinucleotide + Prephenate => 3-(4-Hydroxyphenyl)pyruvate + CO2 + Nicotinamide adenine dinucleotide - reduced in the cytosol. Prephenate dehydrogenase (EC 1.3.1.12), encoded by tyrA [ECNA114_2668].
- H+ + Prephenate => CO2 + H2O + Phenylpyruvate in the cytosol. Prephenate dehydratase (EC 4.2.1.91, 4.2.1.51), encoded by pheA [ECNA114_2667].
- Nicotinamide adenine dinucleotide + Quinate <=> 3-Dehydroquinate + 2 H+ + Nicotinamide adenine dinucleotide - reduced in the cytosol. Quinate dehydrogenase (EC 1.1.1.24, 1.1.1.282), encoded by ydiB [ECNA114_1739].
- H2O + Phosphotyrosine => Phosphate + L-Tyrosine in the periplasm. Phospho-L-tyrosine phosphatase (periplasmic), encoded by aphA [ECNA114_4227].